NEFL (neurofilament, light polypeptide)
Signalling relations curated in SPIKE. Organism: Homo sapiens.

Interacts with: CDK5RAP2 (IP) [PMID 16169070]; VIM (IP) [PMID 15383276, 16713569]; YWHAG [PMID 15324660]; MTMR2 (Y2H) [PMID 12837694, 17145710]; BRD7 (IP) [PMID 15383276, 16713569]; PIAS4 (IP) [PMID 15383276, 16713569]; NEFL (Y2H) [PMID 15383276]; NEFL (Y2H) [PMID 15383276]; APP (Y2H) [PMID 17145710]; HSPB3 (Y2H) [PMID 16169070, 17145710]; TSC1 (IP) [PMID 16713569]; PKN1 (IP) [PMID 16713569]; RAN (Y2H) [PMID 16169070, 17145710]; CHD3 (IP) [PMID 15383276, 16713569]